SH3RF1 (SH3 domain containing ring finger 1)
Signalling relations curated in SPIKE. Organism: Homo sapiens.

Upstream: ATF1 activates (+) SH3RF1 by transcription regulation [Jishage 2003, PMID 12527906]
Interacts with: RAC1 (Y2H) [PMID 20936779]; MAP4K3 (Y2H) [PMID 20936779]; PTK2B [PMID 17535800]; SEMA6A (Y2H) [PMID 12421765, 17145710]